Apoa5 (MGI:MGI:1913363)
Organism: Mus musculus
Type: Gene Ontology causal activity model

Annotated activities:
- Apoa5 acts causally upstream of or within triglyceride-rich lipoprotein particle remodeling (occurs in plasma) [mutant phenotype: PMID 16166565]
- Apoa5 acts causally upstream of or within triglyceride metabolic process (occurs in plasma) [mutant phenotype: PMID 16166565]